Category: Uncinate Epilepsy
Organism: Homo sapiens
Source: DisGeNet, disease

Members (22):
1. BDKRB1, BDKRB2, CNR1, GRM1, GRM2, GRM3, GRM4, GRM5, KCNC4, KDR, NPY, NPY2R, P2RX4, P2RX7, SLC12A2, SLC12A5, SLC1A1, SLIT2, TEK, TRPV1, VDR, VEGFA